Target: DDX54
Organism: Homo sapiens
Identifier: Q8TDD1
Protein name: ATP-dependent RNA helicase DDX54

Regulation collected from pathway and interaction resources:
STAT6 (Signal transducer and activator of transcription 6) regulates transcription of DDX54 [PAZAR; PMID 21828071]
Binding partners, no direction known: ESR1 [HINT, HPRD, Lit-BM-17; PMID 12466272, 21182205]; ESR2 [HPRD, SPIKE; PMID 12466272]

Intercellular roles and location: intracellular